KE1 : S-Glutathionylation, eNOS leads to KE4 : Uncoupling, eNOS
Key event relationship 955, AOP-Wiki
Upstream event: KE1 : S-Glutathionylation, eNOS
Downstream event: KE4 : Uncoupling, eNOS

Taxa (evidence): Homo sapiens (high), Bos taurus (high), Rattus norvegicus (high)
Life stages: All life stages (high)
Sex: Unspecific (high)

Part of:
- Peptide Oxidation Leading to Hypertension (AOP 149)

Description:
Oxidative stress can trigger S-glutathionylation of eNOS at cysteine residues Cys689 and Cys908, which are known to be critical for normal eNOS function (Zweier et al., 2011). S-glutathionylation directly causes eNOS uncoupling, a state in which eNOS switches from producing NO to generating superoxide, thus impairing endothelium-dependent vasodilation and contributing to endothelial dysfunction. Uncoupling of eNOS via S-glutathionylation is different from BH4-mediated eNOS uncoupling in that superoxide is produced in the reductase domain rather than the oxygenase domain and superoxide generation cannot be inhibited by L-NG-nitroarginine methyl ester (L-NAME), suggesting that S-glutathionylation occurs independent of calcium/calmodulin and heme.

Biological plausibility:
In vitro experiments showed that S-glutathionylation of eNOS significantly decreased NO activity in dose-dependent manner and greatly increased superoxide generation (Chen et al., 2010). NOS inhibitor L-NAME partially blocked superoxide generation. These results were observed in bovine aortic endothelial cells (BAECs) and in aortae of spontaneously hypertensive (SHR) rats. Treatment of BAECs with 1,3-bis(2-chloroethyl)-1-nitrosourea (BCNU), an inhibitor of glutathione reductase, induced eNOS S-glutathionylation, resulting in decreased NO and increased superoxide generation. Gene silencing of eNOS in BAECs also induced superoxide production. In aortae of SHR rats, S-glutathionylation as determined by immunohistology was associated with a decrease in endothelium-dependent vasodilation as a result of decreased NO. Exposure of human aortic endothelial cells (HAECs) to ultrafine particles (UFP) caused S-glutathionylation of eNOS and a dose-dependent decrease in NO production (Du et al., 2013). Decreased NO production was found to be mediated by S-glutathionylation since overexpression of glutaredoxin, an inhibitor of S-glutathionylation, significantly reduced UPF-mediated decrease in NO production. Cardiac reperfusion patients exhibited decreased eNOS activity which was identified to be a result of eNOS S-glutathionylation (Jayaram et al., 2015). Additional evidence was observed in BAECs undergoing hypoxia and reoxygenation in which eNOS S-glutathionylation increased by three-fold compared to control cells and NO production was decreased (De Pascali et al., 2014). These effects were reversed with treatment of N-acetyl-l-cysteine, which increased cellular concentration of GSH. These results demonstrate a clear interaction between S-glutathionylation and eNOS uncoupling, therefore this link has strong biological plausibility.

Empirical evidence:
Include consideration of temporal concordance here
Treatment with BCNU (25 μM, 80 μM) resulted in increased eNOS S-glutathionylation, increased superoxide generation and decreased NO production in a dose-dependent manner in BAECs (Chen et al., 2010).
Exposure to hypoxia/reoxygenation and treatment with angiotensin II (Ang II) demonstrated a response-response relationship between eNOS S-glutathionylation and superoxide generation in human and bovine endothelial cells (De Pascali et al., 2014; Galougahi et al., 2014). Following hypoxia and reoxygenation in BAECs, increased S-glutathionylation of eNOS (0.3 to 1 arbitray units; measured by western blot), decreased NO production (100% to 34.2 ± 1.7%) and increased superoxide generation (relative intensity of 3.5 to 49.2; by fluorescence) were observed (De Pascali et al., 2014). Treatment with 100 nmol/L Ang II for 1 hour caused an increase in both eNOS S-glutathionylation (from 1 to 1.42 fold) and superoxide generation (from 81.1 to 113 fluorescence signal unit) (Galougahi et al., 2014).
Overall, there is moderate empirical support for eNOS S-glutathionylation leading to eNOS uncoupling.

Uncertainties and inconsistencies:
No uncertainties or inconsistencies were found for this KER.

Quantitative understanding:
Is it known how much change in the first event is needed to impact the second? Are there known modulators of the response-response relationships? Are there models or extrapolation approaches that help describe those relationships?
No study explored how much change in S-glutathionylation of eNOS is required to lead to eNOS uncoupling. One study in HUVECs showed treatment with 100nM/L Ang II increased S-glutathionylated eNOS protein expression by 1.42 fold, and was associated with an increase in superoxide generation of nearly 50% at the same dose. DTT (which removes PR-SG residues) was shown to partially reverse this effect (Galougahi et al., 2014). Ang II and hypoxia/reoxygenation were demonstrated to be modulators of the response-response relationship between S-glutathionylation of eNOS and eNOS uncoupling as these two stressors caused a change in both key events (De Pascali et al., 2014; Galougahi et al., 2014). More experiments using other stressors or oxidants are needed to further understand of this relationship.

Taxonomic applicability:
The evidence supporting this key event relationship are from human subjects, HAECs, BAECs, and SHR rats (Chen et al., 2010; De Pascali et al., 2014; Du et al., 2013; Jayaram et al., 2015).

References:
Chen, C.-A., Wang, T.-Y., Varadharaj, S., Reyes, L.A., Hemann, C., Talukder, M.A.H., Chen, Y.-R., Druhan, L.J., and Zweier, J.L. (2010). S-glutathionylation uncouples eNOS and regulates its cellular and vascular function. Nature 468, 1115–1118.
De Pascali, F., Hemann, C., Samons, K., Chen, C.-A., and Zweier, J.L. (2014). Hypoxia and reoxygenation induce endothelial nitric oxide synthase uncoupling in endothelial cells through tetrahydrobiopterin depletion and S-glutathionylation. Biochemistry (Mosc.) 53, 3679–3688.
Du, Y., Navab, M., Shen, M., Hill, J., Pakbin, P., Sioutas, C., Hsiai, T.K., and Li, R. (2013). Ambient ultrafine particles reduce endothelial nitric oxide production via S-glutathionylation of eNOS. Biochem. Biophys. Res. Commun. 436, 462–466.
Galougahi, K.K., Liu, C.-C., Gentile, C., Kok, C., Nunez, A., Garcia, A., Fry, N.A.S., Davies, M.J., Hawkins, C.L., Rasmussen, H.H., et al. (2014). Glutathionylation Mediates Angiotensin II–Induced eNOS Uncoupling, Amplifying NADPH Oxidase-Dependent Endothelial Dysfunction. J. Am. Heart Assoc. 3, e000731.
Jayaram, R., Goodfellow, N., Zhang, M.H., Reilly, S., Crabtree, M., De Silva, R., Sayeed, R., and Casadei, B. (2015). Molecular mechanisms of myocardial nitroso-redox imbalance during on-pump cardiac surgery. Lancet Lond. Engl. 385 Suppl 1, S49.
Zweier, J.L., Chen, C.-A., and Druhan, L.J. (2011). S-glutathionylation reshapes our understanding of endothelial nitric oxide synthase uncoupling and nitric oxide/reactive oxygen species-mediated signaling. Antioxid. Redox Signal. 14, 1769–1775.